An enzyme

Reaction:
n UDP-N-acetyl-alpha-D-glucosamine + 4-O-(D-ribitylphospho)n-di[(2R)-1-glycerophospho]-N-acetyl-beta-D-mannosaminyl-(1->4)-N-acetyl-alpha-D-glucosaminyl-diphospho-ditrans,octacis-undecaprenol = n UDP + 4-O-(2-N-acetyl-alpha-D-glucosaminyl-D-ribitylphospho)n-di[(2R)-1-glycerophospho]-N-acetyl-beta-D-mannosaminyl-(1->4)-N-acetyl-alpha-D-glucosaminyl-diphospho-ditrans,octacis-undecaprenol

Reactions in KEGG:
UDP-N-acetyl-alpha-D-glucosamine + Poly(ribitol phosphate) <=> UDP + N-Acetyl-D-glucosaminyl-poly(ribitol phosphate) (R02717)
G10558 + UDP-N-acetyl-D-glucosamine <=> G10560 + UDP (R06182)
n UDP-N-acetyl-alpha-D-glucosamine + 4-O-(D-Ribitylphospho)n-di[(2R)-1-glycerophospho]-N-acetyl-beta-D-mannosaminyl-(1->4)-N-acetyl-alpha-D-glucosaminyl-diphospho-ditrans,octacis-undecaprenol <=> n UDP + 4-O-(2-N-Acetyl-alpha-D-glucosaminyl-D-ribitylphospho)n-di[(2R)-1-glycerophospho]-N-acetyl-beta-D-mannosaminyl-(1->4)-N-acetyl-alpha-D-glucosaminyl-diphospho-ditrans,octacis-undecaprenol (R12037)
n UDP-N-acetyl-D-glucosamine + G13173 <=> n UDP + alpha-O-GlcNAcylated WTA (R12870)

Substrates:
UDP-N-acetyl-alpha-D-glucosamine; 4-O-(D-ribitylphospho)n-di[(2R)-1-glycerophospho]-N-acetyl-beta-D-mannosaminyl-(1->4)-N-acetyl-alpha-D-glucosaminyl-diphospho-ditrans,octacis-undecaprenol

Products:
UDP; 4-O-(2-N-acetyl-alpha-D-glucosaminyl-D-ribitylphospho)n-di[(2R)-1-glycerophospho]-N-acetyl-beta-D-mannosaminyl-(1->4)-N-acetyl-alpha-D-glucosaminyl-diphospho-ditrans,octacis-undecaprenol

Pathways:
Teichoic acid biosynthesis (map00552)

The enzyme described above: poly(ribitol-phosphate) alpha-N-acetylglucosaminyltransferase
EC 2.4.1.70
Class: Transferases > Glycosyltransferases > Hexosyltransferases
Systematic name: UDP-N-acetyl-alpha-D-glucosamine:4-O-(D-ribitylphospho)n-di[(2R)-1-glycerophospho]-N-acetyl-beta-D-mannosaminyl-(1->4)-N-acetyl-alpha-D-glucosaminyl-diphospho-ditrans,octacis-undecaprenol alpha-N-acetyl-D-glucosaminyltransferase (configuration-retaining)
Also called: TarM; UDP acetylglucosamine-poly(ribitol phosphate) acetylglucosaminyltransferase (ambiguous); uridine diphosphoacetylglucosamine-poly(ribitol phosphate) acetylglucosaminyltransferase (ambiguous); UDP-N-acetyl-D-glucosamine:poly(ribitol-phosphate) N-acetyl-D-glucosaminyltransferase (ambiguous); UDP-N-acetyl-alpha-D-glucosamine:poly(ribitol-phosphate) N-acetyl-alpha-D-glucosaminyltransferase (ambiguous); poly(ribitol-phosphate) N-acetylglucosaminyltransferase (ambiguous)

Comment:
Involved in the biosynthesis of poly(ribitol phosphate) teichoic acids in the cell wall of the bacterium Staphylococcus aureus. This enzyme adds an N-acetyl-alpha-D-glucosamine to the hydroxyl group at the 2 position of the ribitol phosphate units. cf. EC 2.4.1.355 [poly(ribitol-phosphate) beta-N-acetylglucosaminyltransferase].

Orthologs:
poly(ribitol-phosphate) alpha-N-acetylglucosaminyltransferase (tarM, K22710)

History:
EC 2.4.1.70 created 1972, modified 2018

References:
Nathenson SG et al. UDP-N-acetylglucosamine:polyribitol phosphate N-acetylglucosaminyltransferases from Staphylococcus aureus. Methods Enzymol 8:426-429 (1966)
Xia G et al. Glycosylation of wall teichoic acid in Staphylococcus aureus by TarM. J Biol Chem 285:13405-15 (2010) PMID:20185825
Sobhanifar S et al. Structure and mechanism of Staphylococcus aureus TarM, the wall teichoic acid alpha-glycosyltransferase. Proc Natl Acad Sci U S A 112:E576-85 (2015) PMID:25624472
Koc C et al. Structural and enzymatic analysis of TarM glycosyltransferase from Staphylococcus aureus reveals an oligomeric protein specific for the glycosylation of wall teichoic acid. J Biol Chem 290:9874-85 (2015) PMID:25697358
